Distribution of the 12 precursors in the 12 modules of the E.coli metabolic network
Hierarchical modularity of nested bow-ties in metabolic networks. Jing Zhao, et al. BMC Bioinformatics. 2006;7:386-386. PMC1560398, Figure 6

Distribution of the 12 precursors in the 12 modules of the E.coli metabolic network. The three major pathways – Embden-Meyerhof-Parnas (EMP), tricarboxylic acid (TCA) and pentose phosphate pathway (PPP) for the generation of the 12 precursors are outlined.

Candidate Homo sapiens genes, from OCR of the figure and alias matching: MAEA
